# C10orf105
Organism: Homo sapiens
Identifier: Q8TEF2
Protein name: Uncharacterized protein C10orf105

Regulation collected from pathway and interaction resources:
1. STAT6 (Signal transducer and activator of transcription 6) regulates transcription of C10orf105 [PAZAR; PMID 21828071]

Intercellular roles and location: transmembrane